MNXR105904: Amino Acid-Polyamine-Organocation (APC)

Reaction: L-alanine [side 1] + L-lysine [side 2] = L-alanine [side 2] + L-lysine [side 1]
Mass and charge balanced. Transport between compartments.
Compounds:
- L-alanine (MNXM1105732; chebi:57972), C3H7NO2, charge 0, SMILES C[C@H]([NH3+])C(=O)[O-]
- L-lysine (MNXM1364268; chebi:32551), C6H15N2O2, charge 1, SMILES [NH3+]CCCC[C@H]([NH3+])C(=O)[O-]
EC numbers: 2.A.3.8.15

The same reaction in each source database:
- BiGG r1993 (Amino Acid-Polyamine-Organocation (APC)): L-Lysine [cytosol] + L-Alanine [extracellular] = L-Alanine [cytosol] + L-Lysine [extracellular]
- VMH r1993: L-alanine [cytosol] + L-lysine [extracellular] => L-alanine [extracellular] + L-lysine [cytosol]
